A KEGG ortholog group

This ortholog is AraC family transcriptional regulator, chitin signaling transcriptional activator.
KEGG ortholog K19693
Symbol: tfoS
